AFT2 (SGD:S000006123)
GO-CAM causal activity model. Organism: Saccharomyces cerevisiae S288C.

Annotated activities:
- AFT2 has DNA-binding transcription factor activity, RNA polymerase II-specific [direct assay: PMID 27402848]
- AFT2 has RNA polymerase II cis-regulatory region sequence-specific DNA binding [direct assay: PMID 16024809]
- AFT2 has iron-sulfur cluster binding [mutant phenotype: PMID 31493153]
- AFT2 acts in intracellular iron ion homeostasis [genetic interaction: PMID 16024809]
- AFT2 acts in positive regulation of transcription by RNA polymerase II (part of cellular response to iron ion starvation) [genetic interaction: PMID 16024809]
- AFT2 acts in positive regulation of transcription by RNA polymerase II [direct assay: PMID 11448968]
- AFT2 acts in positive regulation of transcription by RNA polymerase II (input DDL1) [mutant phenotype: PMID 27402848]
- AFT2 acts in regulation of phosphate transmembrane transport [mutant phenotype: PMID 27618952]
- AFT2 acts in cardiolipin metabolic process [mutant phenotype: PMID 27402848]
- AFT2 has zinc ion binding [automatically integrated combinatorial: PMID 30358795]
Other statements:
- AFT2 (located in mitochondrion) [high throughput direct assay: PMID 14576278]